Pathway figure: Congenital Malformations in Pregnancies with Pre-existing Diabetes
Paper: Mechanisms of Congenital Malformations in Pregnancies with Pre-existing Diabetes. Mary R. Loeken. Curr Diab Rep. ;20(10):54-54. PMC7803009, F1
Candidate Homo sapiens genes, from OCR of the figure and alias matching: DNMT3B, PAX3, G6PD

Caption: a—schematic diagram of pathways by which maternal diabetes causes NTDs and CHDs. Maternal hyperglycemia causes increased glucose transport into embryo cells via GLUT2. Among the pathways by which increased glucose uptake causes oxidative stress (increased reactive oxygen species (ROS)) are as follows: increased glucose metabolism, including increased oxidative phosphorylation, which consumes oxygen faster than it can be replenished, leading to increased superoxide production; increased substrate for the hexosamine biosynthetic pathway (HBSP), which inhibits generation of NADPH from the pentose phosphate pathway (PPP), which decreases the reducing equivalents needed to generate reduced glutathione (GSH). Increased ROS stimulate activities of AMP-activated protein kinase (AMPK) and DNA methyltransferase 3B (DNMT3B). Both increased AMPK and DNMT3B activities inhibit production of Pax3 mRNA, but it is not known if the effects of ROS on DNMT3B are mediated by phosphorylation by AMPK. Decreased Pax3 mRNA leads to decreased PAX3 protein levels. Because PAX3 stimulates p53 degradation, decreased PAX3 increases p53 stability. Increased p53 protein leads to cell cycle withdrawal, increased oxidative metabolism, decreased pluripotency, and potential changes in folate-dependent 1-Carbon (1C) metabolism. It is not known which individual, or combination, of these processes leads to apoptosis, but increased p53-dependent apoptosis, causes NTDs and CHDs. b—diagram of regulation of the Pax3 CpG island. In undifferentiated embryo cells, methylation of cytosine residues within a CpG island within the Pax3 transcription regulatory element by DNMT3B prevents Pax3 transcription. Upon differentiation, decreased Dnmt3b expression leads to demethylation of the Pax3 CpG island, thereby permitting Pax3 transcription. However, oxidative stress (ROS) stimulates DNMT3B activity, which maintains the Pax3 CpG island methylation pattern of undifferentiated cells, thereby inhibiting Pax3 expression. c—biochemical pathways influenced by GLUT2-transported GlcN metabolism. Glucosamine (GlcN) is transported into embryo cells by GLUT2, which has a KM of 0.8 mmol/L for GlcN. During maternal hyperglycemia, glucose is transported by GLUT2, which has a KM of 16 mmol/L for glucose, and glucose inhibits transport of GlcN. At physiological glucose concentrations, glucose concentrations, glucose is transported by GLUT1 and GLUT3, which have KMs of 5 mmol/L for glucose. GLUT1 can also transport GlcN, with a KM of 2 mmol/L (although circulating GlcN concentrations this high are unlikely to be achieved even when ingesting GlcN supplements). GLUT2-transported GlcN becomes phosphorylated (GlcN-6-P) and enters the HBSP, providing uridine diphosphate N-acetylglucosamine (UDP-N-GlcNAc). UDP-N-GlcNAc is transferred onto lipid carrier molecules in the endoplasmic reticulum (ER) membrane, where it is used for the initiation of N-glycosylation (N-CHO) reactions. Fructose-6-P plus the amino acid Glutamine (Gln) can be converted to GlcN-6-P plus Glutamate (Glu) by the enzyme glutamine fructose-6-phosphate amidotransferase (GFA). However, exogenous GlcN spares fructose-6-P and Gln, providing more glycolytic metabolites, increasing lactate production, and maintaining substrates for the tricarboxylic acid cycle (TCA) and oxidative phosphorylation (Ox Phos). Among the glycolytic metabolites that are increased by exogenous GlcN is glucose-6-P, which stimulates activity of the rate-limiting enzyme of the pentose phosphate pathway (PPP), glucose-6-phosphate dehydrogenase (G6PD), thereby increasing NADPH production. Stimulation of glycolysis and the PPP increase substrates for growth and biomass accumulation
